Urea cycle/amino group metabolism in Plasmodium berghei
Subsystem of iAM_Pb448, a genome-scale metabolic model of Plasmodium berghei. It holds 2 reactions and 2 genes.
The model file names no subsystems; reactions are grouped by the subsystem or pathway that their identifiers have in BiGG, VMH, KEGG or MetaCyc, so a group may be only a fragment of its pathway.

reaction | equation | compartment | EC | gene rule | PMID
Arginase | L-Arginine + H2O -> Ornithine + Urea | cytosol | 3.5.3.1 | PBANKA_041480 | -
Spermine synthase | S-Adenosylmethioninamine + Spermidine -> 5-Methylthioadenosine + H+ + Spermine | cytosol | 2.5.1.22, 2.5.1.16 | PBANKA_091930 | -

Genes: PBANKA_041480, PBANKA_091930